TRERF1 (transcriptional regulating factor 1)
Signalling relations curated in SPIKE. Organism: Homo sapiens.

- Upstream: CREB1 activates (+) TRERF1 by transcription regulation. CREB1 TF target genes [Sherman 2010, PMID 20864035]